MNXR191598: delphinidin 3-O-rutinoside-7-O-(6-O-(4-O-(glucosyl)-oxybenzoyl)-glucoside acyltransferase

Reaction: delphinidin 3-O-rutinoside-7-O-(6-O-(4-O-(glucosyl)-oxybenzoyl)-glucoside) (MNXM1106806) + 1-O-(4-hydroxybenzoyl)-beta-D-glucose (MNXM146047) = delphinidin 3-O-rutinoside-7-O-(6-O-(4-O-(6-O-(p-hydroxybenzoyl)-glucosyl)-oxybenzoyl)-glucoside) (MNXM1108536) + D-glucose (MNXM1364061)
Mass and charge balanced.
Compounds:
- delphinidin 3-O-rutinoside-7-O-(6-O-(4-O-(glucosyl)-oxybenzoyl)-glucoside) (MNXM1106806; seedM:cpd33277), C46H54O28, charge 0, SMILES C[C@@H]1O[C@@H](OC[C@H]2O[C@@H](OC3=C(C4=CC(O)=C(O)C(O)=C4)OC4=CC(O[C@@H]5O[C@H](COC(=O)C6=CC=C(O[C@@H]7O[C@H](CO)[C@@H](O)[C@H](O)[C@H]7O)C=C6)[C@@H](O)[C@H](O)[C@H]5O)=CC(=O)C4=C3)[C@H](O)[C@@H](O)[C@@H]2O)[C@H](O)[C@H](O)[C@H]1O
- 1-O-(4-hydroxybenzoyl)-beta-D-glucose (MNXM146047; chebi:145301), C13H16O8, charge 0, SMILES O=C(O[C@@H]1O[C@H](CO)[C@@H](O)[C@H](O)[C@H]1O)C1=CC=C(O)C=C1
- delphinidin 3-O-rutinoside-7-O-(6-O-(4-O-(6-O-(p-hydroxybenzoyl)-glucosyl)-oxybenzoyl)-glucoside) (MNXM1108536; seedM:cpd35815), C53H58O30, charge 0, SMILES C[C@@H]1O[C@@H](OC[C@H]2O[C@@H](OC3=C(C4=CC(O)=C(O)C(O)=C4)OC4=CC(O[C@@H]5O[C@H](COC(=O)C6=CC=C(O[C@@H]7O[C@H](COC(=O)C8=CC=C(O)C=C8)[C@@H](O)[C@H](O)[C@H]7O)C=C6)[C@@H](O)[C@H](O)[C@H]5O)=CC(=O)C4=C3)[C@H](O)[C@@H](O)[C@@H]2O)[C@H](O)[C@H](O)[C@H]1O
- D-glucose (MNXM1364061; chebi:4167), C6H12O6, charge 0, SMILES OC[C@H]1OC(O)[C@H](O)[C@@H](O)[C@@H]1O

The same reaction in each source database:
- ModelSEED rxn42544 (delphinidin 3-O-rutinoside-7-O-(6-O-(4-O-(glucosyl)-oxybenzoyl)-glucoside acyltransferase): 1-O-4-hydroxybenzoyl-beta-D-glucose + delphinidin 3-O-rutinoside-7-O-(6-O-(4-O-(glucosyl)-oxybenzoyl)-glucoside) = D-Glucose + delphinidin 3-O-rutinoside-7-O-(6-O-(4-O-(6-O-(p-hydroxybenzoyl)-glucosyl)-oxybenzoyl)-glucoside)
